Dinoprost
KEGG drug group DG00447

[Class]
Hormonal agent
DG01961  Prostaglandin derivative
DG01960  Prostaglandin F derivative

[Members]
D00081  Dinoprost (JP19/USAN/INN)  <JP>
D01352  Dinoprost tromethamine (JAN/USP)

[Comment]
ATC code: G02AD01
